Pathway figure: Three metabolic pathways in cells
Paper: Molecular signatures of disulfidptosis: interplay with programmed cell death pathways and therapeutic implications in oncology. Yingchao Liu, et al. Cell Mol Biol Lett. 2025;30(NA). PMC12128263, F2
Text mining of the figure suggests these Homo sapiens genes: MTOR, GLS, ENO2, LDHA

Caption: The three metabolic pathways in cells. Fatty-acid synthesis occurs in the cytoplasm, with NADPH and acetyl-CoA serving as key precursor molecules. Glucose enters the cytoplasm via the GLUT1 transporter and is converted to G-6-P. It undergoes a series of reactions to produce pyruvate. Pyruvate can be converted to lactate or enter the mitochondria for oxidative phosphorylation to generate acetyl-CoA, which then enters the TCA cycle. Glutamine enters the cell via the ASCT2 transporter and undergoes catabolic metabolism. The breakdown of glutamine yields α-KG and glutamate, with α-KG entering the TCA cycle. The graphic was created by Adobe Illustrator
